Protein complexes predicted from mass spectrometry experiments, hu.MAP 3.0, confidence level 1 of 6 (1 is the highest)
Organism: Homo sapiens

Complex 00000.1: CD247, CZIB, CACFD1
Complex 00001.1: FARP2, COPRS, RBFOX1
Complex 00002.1: EHBP1L1, RRP7A
Complex 00003.1: DNM1L, TREML2
Complex 00004.1: MATN4, MATN1, ARG2, VPS33B, VIPAS39
Complex 00005.1: IGF2, IGFBP2
Complex 00006.1: MAPK8IP2, TTLL4
Complex 00007.1: HOXC8, MAPK8IP2, TTLL4, MAPK8IP1
Complex 00008.1: ZNF536, ZEB2, CTBP1, LCORL, ZNF516
Complex 00009.1: SLC25A6, PRSS8
Complex 00010.1: HNF1A, HNF1B, PCBD1, PCBD2
Complex 00011.1: ABL1, MAP3K3
Complex 00012.1: FOXD2, FOXD4L6, FBN3
Complex 00013.1: RAMAC, CILK1
Complex 00014.1: TBC1D3F, SH2B2, ZBTB49, GPSM1, WDR83, RIMS4, ZHX1
Complex 00015.1: CHTF8, CHTF18, DSCC1
Complex 00016.1: PDK3, PDK4
Complex 00017.1: PCBP4, PPID, TMEM255B
Complex 00018.1: PPIB, EDA
Complex 00019.1: FIBP, TMEM94, C2CD5, CABLES1, CABLES2
Complex 00020.1: CCDC85C, DEMA1, PPP1R37, ZFYVE9, PPP1R2, PPP1CA, PPP1CB, RASSF7, PPP1R7, CCDC85B, PPP1R13B, CSRNP1, C12orf57, SH2D4A, TANC2, PLCL2, SHOC2
Complex 00021.1: GORAB, CADPS, MARF1
Complex 00022.1: RIPPLY3, TLE1, TLE2, TLE3, TLE4, EN1, TLE5, RIPPLY1, RIPPLY2
Complex 00023.1: DFFA, TSPYL4
Complex 00024.1: NMB, CDH23
Complex 00025.1: CASTOR1, PLAAT4
Complex 00026.1: CDH3, FAM171A1, PCDH19, DCHS1, PCDH9, PCDH18, PCDH10, PCDHB2, PCDHGB1
Complex 00027.1: TNNC2, DTD1, CNPPD1
Complex 00028.1: MPZL2, ADORA2B
Complex 00029.1: PPM1L, TDRD10
Complex 00030.1: EPN2, CRTC2, CRTC3, NUMBL
Complex 00031.1: POLDIP3, SLC35B3
Complex 00032.1: LRRN2, MT-ND6, FGFR1, FGFR2, FGFR3, ROR1, IGDCC3, SECTM1, JAM3, CLEC4A
Complex 00033.1: WRN, DUSP6, VASH2, NEIL1
Complex 00034.1: TNRC6B, EPN1
Complex 00035.1: ZBTB16, C22orf15, PHAF1, BCAS3
Complex 00036.1: MSR1, IKBIP
Complex 00037.1: COL6A3, COL4A4, LAIR2, CCBE1, COL26A1, COL17A1
Complex 00038.1: PDCL2, ACTRT1
Complex 00039.1: RBM47, RBMS2, PUM2
